An enzyme

## Reaction
  L-tryptophan + phenylpyruvate = (indol-3-yl)pyruvate + L-phenylalanine

## Reactions in KEGG
  L-Tryptophan + Phenylpyruvate <=> Indolepyruvate + L-Phenylalanine (R01376)

## Substrates
  L-tryptophan; phenylpyruvate

## Products
  (indol-3-yl)pyruvate; L-phenylalanine

This enzyme is tryptophan---phenylpyruvate transaminase.
EC 2.6.1.28
Class: Transferases > Transferring nitrogenous groups > Transaminases
Systematic name: L-tryptophan:phenylpyruvate aminotransferase
Also called: L-tryptophan-alpha-ketoisocaproate aminotransferase

## Comment
  Valine, leucine and isoleucine can replace tryptophan as amino donor.

## Orthologs
  aromatic amino acid aminotransferase II (ARO9, K05821): budding yeast ARO9

## History
  EC 2.6.1.28 created 1972

## References
  Koide Y et al. L-Tryptophan-alpha-ketoisocaproate aminotransferase from Pseudomonas sp. Agric Biol Chem 44:2013-2019 (1980)
  Sukanya NK and Vaidyanathan CS. Aminotransferases of Agrobacterium tumefaciens. Transamination between tryptophan and phenylpyruvate. Biochem J 92:594-8 (1964) PMID:5837443
